Target: TSSK1B
Organism: Homo sapiens
Identifier: Q9BXA7
Protein name: Testis-specific serine/threonine-protein kinase 1

Regulation collected from pathway and interaction resources:
- CHEK2 (Serine/threonine-protein kinase Chk2) acts on TSSK1B [HPRD, PhosphoPoint, SPIKE; PMID 12556502, 16189514]
- TSSK1B (Testis-specific serine/threonine-protein kinase 1) activates TSSK1B [SIGNOR, iPTMnet; PMID 15733851]
- Small molecules without a cited paper, each acts on TSSK1B: 57379345 [CancerDrugsDB]
- Phosphorylation at Thr174 by TSSK1B [SIGNOR; PMID 15733851]
- Binding partners, no direction known: FAM229B [HINT, HuRI, IntAct; PMID 32707033, 32296183]; FOXN1 [HuRI, IntAct; PMID 32296183]

Intercellular roles and location: intracellular, receptor, transmembrane, transmembrane predicted